MNXR163728: very-long-chain acyl-[glycerolipid],ferrocytochrome b5:oxygen oxidoreductase (omega9,omega8-cis-dehydrogenating)

Reaction: 2 Ferricytochrome b5 (MNXM726598) + a 1-[(17Z)-hexacos-17-enoyl]-2-acyl-phosphoglycerolipid (MNXM742774) + 2 H2O (WATER) = 2 Ferrocytochrome b5 (MNXM726616) + O2 (MNXM735438) + a 1-hexacosanoyl-2-acyl-phosphoglycerolipid (MNXM742773)
Not balanced or not checked.
Compounds:
- Ferricytochrome b5 (MNXM726598; keggC:C00996)
- a 1-[(17Z)-hexacos-17-enoyl]-2-acyl-phosphoglycerolipid (MNXM742774; chebi:142020), C30H54O8P*2, charge -1, SMILES [*]OP(=O)([O-])OC[C@@H](COC(=O)CCCCCCCCCCCCCCC/C=C\CCCCCCCC)OC([*])=O
- H2O (WATER; mnx:WATER), H2O, charge 0, SMILES [H]O[H]
- Ferrocytochrome b5 (MNXM726616; keggC:C00999)
- O2 (MNXM735438; chebi:15379), O2, charge 0, SMILES O=O
- a 1-hexacosanoyl-2-acyl-phosphoglycerolipid (MNXM742773; chebi:142019), C30H56O8P*2, charge -1, SMILES [*]OP(=O)([O-])OC[C@@H](COC(=O)CCCCCCCCCCCCCCCCCCCCCCCCC)OC([*])=O
EC numbers: 1.14.19.75 (very-long-chain acyl-lipid omega-9 desaturase)

The same reaction in each source database:
- KEGG R12233 (very-long-chain acyl-[glycerolipid],ferrocytochrome b5:oxygen oxidoreductase (omega9,omega8-cis-dehydrogenating)): 1-Hexacosanoyl-2-acyl-[phosphoglycerolipid] + 2 Ferrocytochrome b5 + Oxygen + 2 H+ <=> 1-[(17Z)-Hexacos-17-enoyl]-2-acyl-[phosphoglycerolipid] + 2 Ferricytochrome b5 + 2 H2O
